MNXR105521: Amino Acid-Polyamine-Organocation (APC)

Reaction: L-alanine (MNXM1105732) [side 1] + L-cysteine (MNXM738068) [side 2] = L-alanine (MNXM1105732) [side 2] + L-cysteine (MNXM738068) [side 1]
Mass and charge balanced. Transport between compartments.
Compounds:
- L-alanine (MNXM1105732; chebi:57972), C3H7NO2, charge 0, SMILES C[C@H]([NH3+])C(=O)[O-]
- L-cysteine (MNXM738068; chebi:35235), C3H7NO2S, charge 0, SMILES [NH3+][C@@H](CS)C(=O)[O-]
EC numbers: 2.A.3.8.1

The same reaction in each source database:
- BiGG r1564 (Amino Acid-Polyamine-Organocation (APC)): L-Alanine [cytosol] + L-Cysteine [extracellular] = L-Cysteine [cytosol] + L-Alanine [extracellular]
- Rhea 74031: L-cysteine(out) + L-alanine(in) = L-cysteine(in) + L-alanine(out)
- VMH r1564: L-alanine [extracellular] + L-cysteine [cytosol] => L-alanine [cytosol] + L-cysteine [extracellular]
